FLOT2 (flotillin 2)
Signalling relations curated in SPIKE. Organism: Homo sapiens.

Interacts with: DXO (IP) [PMID 14667819, 16189514]; FLOT1 [PMID 17113085, 19318123]; CAV2 (IP) [PMID 16189514]; CAV1 (IP) [PMID 16189514]; CFTR (Y2H) [PMID 17145710]